anteiso-branched-chain fatty acid biosynthesis (MetaCyc pathway; reactions matched in BKMS-react)

1. (2S)-2-methylbutanoyl-CoA + malonyl-[acyl-carrier protein] = (4S)-4-methyl-3-oxohexanoyl-[acyl-carrier-protein] + CoA + CO2
   enzyme: branched-chain beta-ketoacyl-[acyl-carrier-protein] synthase (EC 2.3.1.300) [Bacillus subtilis subsp. subtilis str. 168 fabHA, fabHB]
   note: natural substrates
   ids: MetaCyc RXN-21612; BRENDA BR53229,BS458388
2. L-isoleucine + 2-oxoglutarate = 3-methyl-2-oxopentanoate + L-glutamate
   enzyme: branched-chain-amino-acid transaminase (EC 2.6.1.42) [Homo sapiens BCAT1, BCAT2; Mus musculus Bcat1, Bcat2; Saccharomyces cerevisiae S288C BAT1, BAT2; Escherichia coli K-12 ilvE; Arabidopsis thaliana BCAT1, BCAT2, BCAT3, BCAT5, BCAT6; Bacillus subtilis subsp. subtilis str. 168 ilvE, ilvK]; 2-aminohexanoate transaminase (EC 2.6.1.67); (R)-amine:2-oxo acid transaminase (EC 2.6.1.B21)
   note: Also acts on L-leucine and L-valine.; natural substrates
   ids: KEGG R02199; MetaCyc BRANCHED-CHAINAMINOTRANSFERILEU-RXN; SABIO-RK 2171,9086; BRENDA BS356522,BS452227
3. (S)-3-Methyl-2-oxopentanoic acid + CoA + NAD+ <=> (S)-2-Methylbutanoyl-CoA + CO2 + NADH + H+
   enzyme: branched-chain alpha-keto acid dehydrogenase system (EC 1.2.1.25)
   note: multi-step reaction   possibly identical to branched-chain alpha-keto acid dehydrogenase complex (see R04225+R03174+R07618); This reaction is the sum of three reactions (EC 1.2.4.4, EC 2.3.1.168, and EC 1.8.1.4). ; natural substrates, multi-step reaction
   ids: KEGG R03171; MetaCyc 2KETO-3METHYLVALERATE-RXN
4. (4S,3R)-3-hydroxy-4-methylhexanoyl-[acp] + NADP+ = (4S)-4-methyl-3-oxohhexanoyl-[acp] + NADPH + H+
   enzyme: 3-oxoacyl-[acyl-carrier-protein] reductase (EC 1.1.1.100) [Homo sapiens CBR4, FASN; Mus musculus Cbr4, Fasn; Saccharomyces cerevisiae S288C OAR1, FAS2; Escherichia coli K-12 fabG; Arabidopsis thaliana At1g24360; Bacillus subtilis subsp. subtilis str. 168 fabG]
   note: natural substrates
   ids: MetaCyc RXN-21614
5. (4S,3R)-3-hydroxy-4-methylhexanoyl-[acp] = (2E,4S)-4-methylhex-2-enoyl-[acp] + H2O
   enzyme: 3-hydroxyacyl-[acyl-carrier-protein] dehydratase (EC 4.2.1.59) [Homo sapiens FASN, HTD2; Mus musculus Fasn; Saccharomyces cerevisiae S288C FAS1; Escherichia coli K-12 fabA, fabZ; Arabidopsis thaliana MTHD; Bacillus subtilis subsp. subtilis str. 168 fabZ]
   note: natural substrates
   ids: MetaCyc RXN-21615
6. (4S)-4-methylhexanoyl-[acp] + NAD+ = (2E,4S)-4-methylhex-2-enoyl-[acp] + NADH + H+
   enzyme: enoyl-[acyl-carrier-protein] reductase (NADH) (EC 1.3.1.9) [Saccharomyces cerevisiae S288C FAS1; Escherichia coli K-12 fabI; Arabidopsis thaliana MOD1; Bacillus subtilis subsp. subtilis str. 168 fabI]
   note: natural substrates
   ids: MetaCyc RXN-21616
7. (4S)-4-methylhexanoyl-[acp] + malonyl-[acp] + H+ = (6S)-6-methyl-3-oxooctanoyl-[acp] + CO2 + soluble [acyl-carrier protein]
   enzyme: beta-ketoacyl-[acyl-carrier-protein] synthase II (EC 2.3.1.179) [Escherichia coli K-12 fabF; Bacillus subtilis subsp. subtilis str. 168 fabF]
   note: natural substrates, generic, protein
   ids: MetaCyc RXN-21617
8. (4S)-4-methylhexanoyl-[acp] + NADP+ = (2E,4S)-4-methylhex-2-enoyl-[acp] + NADPH + H+
   enzyme: enoyl-[acyl-carrier-protein] reductase (NADPH, Si-specific) (EC 1.3.1.10); enoyl-[acyl-carrier-protein] reductase (NADPH) (EC 1.3.1.104) [Homo sapiens MECR; Mus musculus Mecr; Saccharomyces cerevisiae S288C ETR1; Arabidopsis thaliana At3g45770; Bacillus subtilis subsp. subtilis str. 168 fabL]; enoyl-[acyl-carrier-protein] reductase (NADPH, Re-specific) (EC 1.3.1.39) [Homo sapiens FASN; Mus musculus Fasn]
   note: natural substrates
   ids: MetaCyc RXN-21639
9. (6S)-6-methyloctanoyl-[acp] + malonyl-[acp] + H+ = (8S)-8-methyl-3-oxodecanoyl-[acp] + CO2 + soluble [acyl-carrier protein]
   enzyme: beta-ketoacyl-[acyl-carrier-protein] synthase II (EC 2.3.1.179) [Escherichia coli K-12 fabF; Bacillus subtilis subsp. subtilis str. 168 fabF]
   note: natural substrates, generic, protein
   ids: MetaCyc RXN-21621
10. (8S)-8-methyldecanoyl-[acyl-carrier protein] + malonyl-[acp] + H+ = (10S)-10-methyl-3-oxododecanoyl-[acp] + CO2 + soluble [acyl-carrier protein]
   enzyme: beta-ketoacyl-[acyl-carrier-protein] synthase II (EC 2.3.1.179) [Escherichia coli K-12 fabF; Bacillus subtilis subsp. subtilis str. 168 fabF]
   note: natural substrates, generic, protein
   ids: MetaCyc RXN-21625
11. (10S)-10-methyldodecanoyl-[acp] + malonyl-[acp] + H+ = (12S)-12-methyl-3-oxotetradecanoyl-[acp] + CO2 + soluble [acyl-carrier protein]
   enzyme: beta-ketoacyl-[acyl-carrier-protein] synthase II (EC 2.3.1.179) [Escherichia coli K-12 fabF; Bacillus subtilis subsp. subtilis str. 168 fabF]
   note: natural substrates, generic, protein
   ids: MetaCyc RXN-21629
12. (12S)-12-methyltetradecanoyl-[acp] + malonyl-[acp] + H+ = (14S)-14-methyl-3-oxohexadecanoyl-[acp] + CO2 + soluble [acyl-carrier protein]
   enzyme: beta-ketoacyl-[acyl-carrier-protein] synthase II (EC 2.3.1.179) [Escherichia coli K-12 fabF; Bacillus subtilis subsp. subtilis str. 168 fabF]
   note: natural substrates, generic, protein
   ids: MetaCyc RXN-21634
13. (3R,6S)-3-hydroxy-6-methyloctanoyl-[acp] + NADP+ = (6S)-6-methyl-3-oxooctanoyl-[acp] + NADPH + H+
   enzyme: 3-oxoacyl-[acyl-carrier-protein] reductase (EC 1.1.1.100) [Homo sapiens CBR4, FASN; Mus musculus Cbr4, Fasn; Saccharomyces cerevisiae S288C OAR1, FAS2; Escherichia coli K-12 fabG; Arabidopsis thaliana At1g24360; Bacillus subtilis subsp. subtilis str. 168 fabG]
   note: natural substrates
   ids: MetaCyc RXN-21618
14. (3R,6S)-3-hydroxy-6-methyloctanoyl-[acp] = (2E,6S)-6-methyloct-2-enoyl-[acp] + H2O
   enzyme: 3-hydroxyacyl-[acyl-carrier-protein] dehydratase (EC 4.2.1.59) [Homo sapiens FASN, HTD2; Mus musculus Fasn; Saccharomyces cerevisiae S288C FAS1; Escherichia coli K-12 fabA, fabZ; Arabidopsis thaliana MTHD; Bacillus subtilis subsp. subtilis str. 168 fabZ]
   note: natural substrates
   ids: MetaCyc RXN-21619
15. (6S)-6-methyloctanoyl-[acp] + NAD+ = (2E,6S)-6-methyloct-2-enoyl-[acp] + NADH + H+
   enzyme: enoyl-[acyl-carrier-protein] reductase (NADH) (EC 1.3.1.9) [Saccharomyces cerevisiae S288C FAS1; Escherichia coli K-12 fabI; Arabidopsis thaliana MOD1; Bacillus subtilis subsp. subtilis str. 168 fabI]
   note: natural substrates
   ids: MetaCyc RXN-21620
16. (6S)-6-methyloctanoyl-[acp] + NADP+ = (2E,6S)-6-methyloct-2-enoyl-[acp] + NADPH + H+
   enzyme: enoyl-[acyl-carrier-protein] reductase (NADPH, Si-specific) (EC 1.3.1.10); enoyl-[acyl-carrier-protein] reductase (NADPH) (EC 1.3.1.104) [Homo sapiens MECR; Mus musculus Mecr; Saccharomyces cerevisiae S288C ETR1; Arabidopsis thaliana At3g45770; Bacillus subtilis subsp. subtilis str. 168 fabL]
   note: natural substrates
   ids: MetaCyc RXN-21640
17. (3R,8S)-3-hydroxy-8-methyldecanoyl-[acp] + NADP+ = (8S)-8-methyl-3-oxodecanoyl-[acp] + NADPH + H+
   enzyme: 3-oxoacyl-[acyl-carrier-protein] reductase (EC 1.1.1.100) [Homo sapiens CBR4, FASN; Mus musculus Cbr4, Fasn; Saccharomyces cerevisiae S288C OAR1, FAS2; Escherichia coli K-12 fabG; Arabidopsis thaliana At1g24360; Bacillus subtilis subsp. subtilis str. 168 fabG]
   note: natural substrates
   ids: MetaCyc RXN-21622
18. (3R,8S)-3-hydroxy-8-methyldecanoyl-[acp] = (2E,8S)-8-methyldec-2-enoyl-[acp] + H2O
   enzyme: 3-hydroxyacyl-[acyl-carrier-protein] dehydratase (EC 4.2.1.59) [Homo sapiens FASN, HTD2; Mus musculus Fasn; Saccharomyces cerevisiae S288C FAS1; Escherichia coli K-12 fabA, fabZ; Arabidopsis thaliana MTHD; Bacillus subtilis subsp. subtilis str. 168 fabZ]
   note: This enzyme is different from EC 4.2.1.60, since the later is specific for C10 chain length, and is used in the synthesis of unsaturated fatty acids, while this enzyme accepts a broad substrate range and is used in the synthesis of saturated fatty acids.; natural substrates
   ids: MetaCyc RXN-21623
19. (8S)-8-methyldecanoyl-[acyl-carrier protein] + NAD+ = (2E,8S)-8-methyldec-2-enoyl-[acp] + NADH + H+
   enzyme: enoyl-[acyl-carrier-protein] reductase (NADH) (EC 1.3.1.9) [Saccharomyces cerevisiae S288C FAS1; Escherichia coli K-12 fabI; Arabidopsis thaliana MOD1; Bacillus subtilis subsp. subtilis str. 168 fabI]
   note: natural substrates, generic, protein
   ids: MetaCyc RXN-21624
20. (8S)-8-methyldecanoyl-[acyl-carrier protein] + NADP+ = (2E,8S)-8-methyldec-2-enoyl-[acp] + NADPH + H+
   enzyme: enoyl-[acyl-carrier-protein] reductase (NADPH, Si-specific) (EC 1.3.1.10); enoyl-[acyl-carrier-protein] reductase (NADPH) (EC 1.3.1.104) [Homo sapiens MECR; Mus musculus Mecr; Saccharomyces cerevisiae S288C ETR1; Arabidopsis thaliana At3g45770; Bacillus subtilis subsp. subtilis str. 168 fabL]
   note: natural substrates, generic, protein
   ids: MetaCyc RXN-21641
21. (3R,10S)-3-hydroxy-10-methyldodecanoyl-[acp] + NADP+ = (10S)-10-methyl-3-oxododecanoyl-[acp] + NADPH + H+
   enzyme: 3-oxoacyl-[acyl-carrier-protein] reductase (EC 1.1.1.100) [Homo sapiens CBR4, FASN; Mus musculus Cbr4, Fasn; Saccharomyces cerevisiae S288C OAR1, FAS2; Escherichia coli K-12 fabG; Arabidopsis thaliana At1g24360; Bacillus subtilis subsp. subtilis str. 168 fabG]
   note: natural substrates
   ids: MetaCyc RXN-21626
22. (3R,10S)-3-hydroxy-10-methyldodecanoyl-[acp] = (2E,10S)-10-methyldodec-2-enoyl-[acp] + H2O
   enzyme: 3-hydroxyacyl-[acyl-carrier-protein] dehydratase (EC 4.2.1.59) [Homo sapiens FASN, HTD2; Mus musculus Fasn; Saccharomyces cerevisiae S288C FAS1; Escherichia coli K-12 fabA, fabZ; Arabidopsis thaliana MTHD; Bacillus subtilis subsp. subtilis str. 168 fabZ]
   note: natural substrates
   ids: MetaCyc RXN-21627
23. (10S)-10-methyldodecanoyl-[acp] + NAD+ = (2E,10S)-10-methyldodec-2-enoyl-[acp] + NADH + H+
   enzyme: enoyl-[acyl-carrier-protein] reductase (NADH) (EC 1.3.1.9) [Saccharomyces cerevisiae S288C FAS1; Escherichia coli K-12 fabI; Arabidopsis thaliana MOD1; Bacillus subtilis subsp. subtilis str. 168 fabI]
   note: natural substrates
   ids: MetaCyc RXN-21628
24. (10S)-10-methyldodecanoyl-[acp] + NADP+ = (2E,10S)-10-methyldodec-2-enoyl-[acp] + NADPH + H+
   enzyme: enoyl-[acyl-carrier-protein] reductase (NADPH, Si-specific) (EC 1.3.1.10); enoyl-[acyl-carrier-protein] reductase (NADPH) (EC 1.3.1.104) [Homo sapiens MECR; Mus musculus Mecr; Saccharomyces cerevisiae S288C ETR1; Arabidopsis thaliana At3g45770; Bacillus subtilis subsp. subtilis str. 168 fabL]
   note: natural substrates
   ids: MetaCyc RXN-21642
25. (3R,12S)-3-hydroxy-12-methyltetradecanoyl-[acp] + NADP+ = (12S)-12-methyl-3-oxotetradecanoyl-[acp] + NADPH + H+
   enzyme: 3-oxoacyl-[acyl-carrier-protein] reductase (EC 1.1.1.100) [Homo sapiens CBR4, FASN; Mus musculus Cbr4, Fasn; Saccharomyces cerevisiae S288C OAR1, FAS2; Escherichia coli K-12 fabG; Arabidopsis thaliana At1g24360; Bacillus subtilis subsp. subtilis str. 168 fabG]
   note: natural substrates
   ids: MetaCyc RXN-21631
26. (3R,12S)-3-hydroxy-12-methyltetradecanoyl-[acp] = (2E,12S)-12-methyltetradec-2-enoyl-[acp] + H2O
   enzyme: 3-hydroxyacyl-[acyl-carrier-protein] dehydratase (EC 4.2.1.59) [Homo sapiens FASN, HTD2; Mus musculus Fasn; Saccharomyces cerevisiae S288C FAS1; Escherichia coli K-12 fabA, fabZ; Arabidopsis thaliana MTHD; Bacillus subtilis subsp. subtilis str. 168 fabZ]
   note: natural substrates
   ids: MetaCyc RXN-21632
27. (12S)-12-methyltetradecanoyl-[acp] + NAD+ = (2E,12S)-12-methyltetradec-2-enoyl-[acp] + NADH + H+
   enzyme: enoyl-[acyl-carrier-protein] reductase (NADH) (EC 1.3.1.9) [Saccharomyces cerevisiae S288C FAS1; Escherichia coli K-12 fabI; Arabidopsis thaliana MOD1; Bacillus subtilis subsp. subtilis str. 168 fabI]
   note: natural substrates
   ids: MetaCyc RXN-21633
28. (12S)-12-methyltetradecanoyl-[acp] + NADP+ = (2E,12S)-12-methyltetradec-2-enoyl-[acp] + NADPH + H+
   enzyme: enoyl-[acyl-carrier-protein] reductase (NADPH, Si-specific) (EC 1.3.1.10); enoyl-[acyl-carrier-protein] reductase (NADPH) (EC 1.3.1.104) [Homo sapiens MECR; Mus musculus Mecr; Saccharomyces cerevisiae S288C ETR1; Arabidopsis thaliana At3g45770; Bacillus subtilis subsp. subtilis str. 168 fabL]; enoyl-[acyl-carrier-protein] reductase (NADPH, Re-specific) (EC 1.3.1.39) [Homo sapiens FASN; Mus musculus Fasn]
   note: natural substrates
   ids: MetaCyc RXN-21643
29. (12S)-12-methyltetradecanoyl-[acp] + H2O = (12S)-12-methyltetradecanoate + soluble [acyl-carrier protein] + H+
   enzyme: oleoyl-[acyl-carrier-protein] hydrolase (EC 3.1.2.14) [Homo sapiens FASN, OLAH; Mus musculus Fasn, Olah; Saccharomyces cerevisiae S288C FAS1; Escherichia coli K-12 tesA; Arabidopsis thaliana FATA, FATA2]
   note: natural substrates, generic, protein
   ids: MetaCyc RXN-21716
30. (3R,14S)-3-hydroxy-14-methylhexadecanoyl-[acp] + NADP+ = (14S)-14-methyl-3-oxohexadecanoyl-[acp] + NADPH + H+
   enzyme: 3-oxoacyl-[acyl-carrier-protein] reductase (EC 1.1.1.100) [Homo sapiens CBR4, FASN; Mus musculus Cbr4, Fasn; Saccharomyces cerevisiae S288C OAR1, FAS2; Escherichia coli K-12 fabG; Arabidopsis thaliana At1g24360; Bacillus subtilis subsp. subtilis str. 168 fabG]
   note: natural substrates
   ids: MetaCyc RXN-21635
31. (3R,14S)-3-hydroxy-14-methylhexadecanoyl-[acp] = (2E,14S)-14-methylhexadec-2-enoyl-[acp] + H2O
   enzyme: 3-hydroxyacyl-[acyl-carrier-protein] dehydratase (EC 4.2.1.59) [Homo sapiens FASN, HTD2; Mus musculus Fasn; Saccharomyces cerevisiae S288C FAS1; Escherichia coli K-12 fabA, fabZ; Arabidopsis thaliana MTHD; Bacillus subtilis subsp. subtilis str. 168 fabZ]
   note: The enzyme is specific for 3-hydroxyacyl-[acyl-carrier protein] derivatives (C12 to C16), and has the highest activity on the C16 derivative.; natural substrates
   ids: MetaCyc RXN-21636
32. (14S)-14-methylhexadecanoyl-[acp] + NAD+ = (2E,14S)-14-methylhexadec-2-enoyl-[acp] + NADH + H+
   enzyme: enoyl-[acyl-carrier-protein] reductase (NADH) (EC 1.3.1.9) [Saccharomyces cerevisiae S288C FAS1; Escherichia coli K-12 fabI; Arabidopsis thaliana MOD1; Bacillus subtilis subsp. subtilis str. 168 fabI]
   note: natural substrates
   ids: MetaCyc RXN-21637
33. (14S)-14-methylhexadecanoyl-[acp] + H2O = (14S)-14-methylhexadecanoate + soluble [acyl-carrier protein] + H+
   enzyme: oleoyl-[acyl-carrier-protein] hydrolase (EC 3.1.2.14) [Homo sapiens FASN, OLAH; Mus musculus Fasn, Olah; Saccharomyces cerevisiae S288C FAS1; Escherichia coli K-12 tesA; Arabidopsis thaliana FATA, FATA2]
   note: natural substrates, generic, protein
   ids: MetaCyc RXN-21638
34. (14S)-14-methylhexadecanoyl-[acp] + NADP+ = (2E,14S)-14-methylhexadec-2-enoyl-[acp] + NADPH + H+
   enzyme: enoyl-[acyl-carrier-protein] reductase (NADPH, Si-specific) (EC 1.3.1.10); enoyl-[acyl-carrier-protein] reductase (NADPH) (EC 1.3.1.104) [Homo sapiens MECR; Mus musculus Mecr; Saccharomyces cerevisiae S288C ETR1; Arabidopsis thaliana At3g45770; Bacillus subtilis subsp. subtilis str. 168 fabL]
   note: natural substrates
   ids: MetaCyc RXN-21644
Gene names in square brackets are Swiss-Prot proteins with that EC number.